Receptor+JAK

Organism: Homo sapiens

Subunits:
Interleukin-22 receptor subunit alpha-2 (IL22RA2, UniProt Q969J5). Isoform 2 is a receptor for IL22. Binds to IL22, prevents interaction with the functional IL-22R complex and blocks the activity of IL22 (in vitro). May play an important role as an IL22 antagonist in the regulation of inflammatory responses.
Tyrosine-protein kinase JAK1 (JAK1, UniProt P23458), EC 2.7.10.2. Tyrosine kinase of the non-receptor type, involved in the IFN-alpha/beta/gamma signal pathway. Kinase partner for the interleukin (IL)-2 receptor
Tyrosine-protein kinase JAK2 (JAK2, UniProt O60674), EC 2.7.10.2. Non-receptor tyrosine kinase involved in various processes such as cell cycle progression, apoptosis, mitotic recombination, genetic instability and histone modifications. In the cytoplasm, plays a pivotal role in signal transduction via its association with cytokine receptors, which constitutes an initiating step in signaling for many members of the cytokine receptor superfamily including the receptors for growth hormone (GHR), prolactin (PRLR), leptin (LEPR), erythropoietin (EPOR), granulocyte-macrophage colony-stimulating factor (CSF2), thrombopoietin (THPO) and multiple interleukins. Following stimulation with erythropoietin (EPO) during erythropoiesis, it is autophosphorylated and activated, leading to its association with erythropoietin receptor (EPOR) and tyrosine phosphorylation of residues in the EPOR cytoplasmic domain. Also involved in promoting the localization of EPOR to the plasma membrane. Also acts downstream of some G-protein coupled receptors. Plays a role in the control of body weight. In the nucleus, plays a key role in chromatin by specifically mediating phosphorylation of 'Tyr-41' of histone H3 (H3Y41ph), a specific tag that promotes exclusion of CBX5 (HP1 alpha) from chromatin
Tyrosine-protein kinase JAK3 (JAK3, UniProt P52333), EC 2.7.10.2. Tyrosine kinase of the non-receptor type, involved in the interleukin-2 and interleukin-4 signaling pathway. Phosphorylates STAT6, IRS1, IRS2 and PI3K
Non-receptor tyrosine-protein kinase TYK2 (TYK2, UniProt P29597), EC 2.7.10.2. Probably involved in intracellular signal transduction by being involved in the initiation of type I IFN signaling. Phosphorylates the interferon-alpha/beta receptor alpha chain.

Reactions it takes part in:
Interleukin-24 + Ciliary neurotrophic factor + pro-epidermal growth factor => Receptor+JAK
Tyrosine-protein phosphatase non-receptor type 2 + Tyrosine-protein phosphatase non-receptor type 6 + STAM + ECS Complex => Receptor+JAK
Tyrosine-protein phosphatase non-receptor type 2 => Receptor+JAK
Tyrosine-protein phosphatase non-receptor type 6 => Receptor+JAK
STAM => Receptor+JAK
Receptor+JAK => ECS Complex
SOCS => Receptor+JAK
Receptor+JAK => STAT + PTPN11+GRB2 + PI3K